Candidate Homo sapiens genes, from OCR of the figure and alias matching: TRPC4, CNP, GPR4, TRPC1, TRPC5, TRPV1

Caption: Schematic diagram of mechanisms for the extracellular acidification inducing alterations of Ca2+ fluxes. There are two components for Ca2+ elevation in response to elevated external protons, one is proton-sensing G-protein coupled receptors (GPCRs) and another is the store-operated Ca2+ entry pathway (SOCE). On one side, OGR1, G2A (co-expression with OGR1) and GPR4 (activated by H2O2) mediates mobilization of intracellular Ca2+ from SR via PLC-IP3-IP3R signaling pathway. Besides, TRPV1 can be activated by TDAG8 and mediate extracellular Ca2+ entry. On the other side, SOCE is regulated by H+ binding to proton-sensing GPCRs, activating phospholipase C (PLC) via Gq signaling, resulting in the production of IP3. IP3 depletes Ca2+ stores from the ER through the IP3R which is sensed by STIM1. STIM molecules multimerize forming puncta and translocate to co-assembling with the CRAC channel subunits ORAI1, activating the Ca2+ selective Icrac currents. Further, STIM1 forms the STIM1-ORAI1-TRPC1 directly interacting with TRPC1, TRPC4, and TRPC5 to induce Ca2+ entry
Paper: Proton-sensing ion channels, GPCRs and calcium signaling regulated by them: implications for cancer. Renhui Ji, et al. Front Cell Dev Biol. 2024;12(NA). PMC10949864, F3
Pathway figure: Mechanisms for the extracellular acidification inducing alterations of Ca2+ fluxes
